PIG2 (SGD:S000001307)
Organism: Saccharomyces cerevisiae S288C
Type: Gene Ontology causal activity model

Annotated activities:
- PIG2 acts in regulation of glycogen biosynthetic process [physical interaction: PMID 9046081]
- PIG2 has protein phosphatase regulator activity [sequence alignment: PMID 9046081]
Other statements:
- PIG2 (located in cytoplasm) [high throughput direct assay: PMID 14562095]